Probable D,D-dipeptide-binding periplasmic protein ddpA (ddpA, b1487, UniProt P76128)

Organism: Escherichia coli K-12 MG1655
Location: Periplasm (Potential)
General function: Involved in transporter activity
Specific function: Part of the ABC transporter complex ddpABCDF, which is probably involved in D,D-dipeptide transport

Metabolites
Adenosine triphosphate; ADP; D-Alanyl-D-alanine; Hydrogen ion; Phosphate; Water

Gene Ontology
Function: transporter activity
Process: establishment of localization; transport

References
PMID 9097039, PMID 9278503, PMID 16738553, PMID 9751644, PMID 10500118